MNXR156377: Transport of 3-Ureidoisobutyrate, Diffusion

Reaction: (R)-3-Ureidoisobutyrate [side 1] = (R)-3-Ureidoisobutyrate [side 2]
Mass and charge balanced. Transport between compartments.
Compounds:
- (R)-3-Ureidoisobutyrate (MNXM1363399; chebi:182625), C5H10N2O3, charge 0, SMILES C[C@H](CNC(N)=O)C(=O)O

The same reaction in each source database:
- BiGG 3UIBtd (Transport of 3-Ureidoisobutyrate, Diffusion): 3-Ureidoisobutyrate [extracellular] = 3-Ureidoisobutyrate [cytosol]
- BiGG EX_3uib_e (Exchange of 3-Ureidoisobutyrate): 3-Ureidoisobutyrate [model boundary] = 3-Ureidoisobutyrate [extracellular]
